A compound

## Properties
Formula: C32H46O16
Exact mass: 686.2786
Mol weight: 686.70

## Classification
Dietary phytochemicals [br08012.html] > Other phytochemicals

The compound described above: Secoisolariciresinol diglucoside
KEGG compound C22584

## Cross-references
CAS: 158932-33-3
PubChem: 497619943
